MNXR204906: reaction in the MetaNetX namespace

Reaction: UDP + lovastatin = UDP-alpha-D-galactose + Xyl-L-Ser (protein)
Not balanced or not checked.
Compounds:
- UDP (MNXM1102128; chebi:58223), C9H11N2O12P2, charge -3, SMILES O=C1C=CN([C@@H]2O[C@H](COP(=O)([O-])OP(=O)([O-])[O-])[C@@H](O)[C@H]2O)C(=O)N1
- lovastatin (MNXM60387; chebi:40303), C24H36O5, charge 0, SMILES CC[C@H](C)C(=O)O[C@H]1C[C@@H](C)C=C2C=C[C@H](C)[C@H](CC[C@@H]3C[C@@H](O)CC(=O)O3)[C@H]21
- UDP-alpha-D-galactose (MNXM1104754; chebi:66914), C15H22N2O17P2, charge -2, SMILES O=C1C=CN([C@@H]2O[C@H](COP(=O)([O-])OP(=O)([O-])O[C@H]3O[C@H](CO)[C@H](O)[C@H](O)[C@H]3O)[C@@H](O)[C@H]2O)C(=O)N1
- Xyl-L-Ser (protein) (MNXM1564120; vmhM:xser), C9H14N2O7*2, charge 0, SMILES [*]NC(=O)[C@H](CO[C@@H]1OC[C@@H](O)[C@H](O)[C@H]1O)NC([*])=O

The same reaction in each source database:
- VMH GALTg: UDP-D-galactose(2-) + Xyl-L-Ser (protein) => h + UDP + Gal-Xyl-L-Ser (protein)
